# PdxR2 - Alcaligenaceae

Organism: Alcaligenaceae
Source: RegPrecise 3
Regulator type: Transcription factor
Genomes: Bordetella bronchiseptica RB50 (3 genes); Bordetella avium 197N (2 genes)
Most common sites: TTTGTCCTATGACAAA, TTTGTCATAGGACAAA, TTTGACCTAGGACAAA

Regulated gene orthologs, most conserved first:
- COG0325 (Predicted pyridoxal phosphate-dependent enzyme, YBL036C type): 2 of 2 genomes (BB2871, BAV1600)
- pdxK (Pyridoxal kinase (EC 2.7.1.35)): 2 of 2 genomes (BB2870, BAV1601)
- pdxR2 (Predicted transcriptional regulator of pyridoxine metabolism, GntR/MocR family): 1 of 2 genomes (BB2872)

Biological process: Pyridoxine/pyridoxal homeostasis
Effector: Pyridoxal-5-phosphate
Regulator family: GntR/MocR
